# B-CELL MALIGNANCY, LOW-GRADE
Organism: Homo sapiens
Source: DisGeNet, disease

Members (10):
ARL11, ATM, CCND1, IGHG1, IGHV3-21, IKZF3, P2RX7, POT1, RPS15, TP53